EC 1.1.3.41: alditol oxidase

Reaction catalysed:
- an alditol + O2 = an aldose + H2O2
Other names: xylitol oxidase
Comments:
- While xylitol (five carbons) and sorbitol (6 carbons) are the preferred substrates, other alditols, including L-threitol (four carbons), D-arabinitol (five carbons), D-galactitol (six carbons) and D-mannitol (six carbons) can also act as substrates, but more slowly.
Class: Oxidoreductases (EC 1.-.-.-) > Acting on the CH-OH group of donors (EC 1.1.-.-) > With oxygen as acceptor (EC 1.1.3.-)
Rhea reactions: xylitol + O2 = D-xylose + H2O2 (RHEA:22308); an alditol + O2 = an aldose + H2O2 (RHEA:25908)
Cofactors recorded on its proteins: FAD (2)

Swiss-Prot proteins (2 in 2 organisms):
- Streptomyces coelicolor (strain ATCC BAA-471 / A3(2) / M145): xyoA (Q9ZBU1)
- Streptomyces sp. (strain IKD472 / FERM P-14339): xyoA (Q9KX73)
